methyleugenol
organism not stated, Comparative Toxicogenomics Database, MeSH C005223

Interactions in context:
- methyleugenol inhibits the reaction [TAC1 protein results in increased expression of HDC mRNA] (PMID 9125128)
